Organism: Sus scrofa (Pig)

Sub-pathway: nicotinamide D-ribonucleotide from 5-phospho-alpha-D-ribose 1-diphosphate and nicotinamide
Step 1 of 1: Nicotinamide phosphoribosyltransferase, gene NAMPT, UniProt Q52I78, EC 2.4.2.12
  5-phospho-alpha-D-ribose 1-diphosphate + nicotinamide + H(+) => beta-nicotinamide D-ribonucleotide + diphosphate [RHEA:16149]
  Location: Nucleus. Cytoplasm. Secreted
  Function: Catalyzes the condensation of nicotinamide with 5-phosphoribosyl-1-pyrophosphate to yield nicotinamide mononucleotide, an intermediate in the biosynthesis of NAD. It is the rate limiting component in the mammalian NAD biosynthesis pathway. The secreted form behaves both as a cytokine with immunomodulating properties and an adipokine with anti-diabetic properties, it has no enzymatic activity, partly because of lack of activation by ATP, which has a low level in extracellular space and plasma. Plays a role in the modulation of circadian clock function. Plays a role in the modulation of circadian clock function. NAMPT-dependent oscillatory production of NAD regulates oscillation of clock target gene expression by releasing the core clock component: CLOCK-BMAL1 heterodimer from NAD-dependent SIRT1-mediated suppression.

Sub-pathway: quinolinate from L-kynurenine
Step 1 of 3: Kynurenine 3-monooxygenase, gene KMO, UniProt Q9MZS9, EC 1.14.13.9
  L-kynurenine + NADPH + O2 + H(+) = 3-hydroxy-L-kynurenine + NADP(+) + H2O [RHEA:20545]
  Cofactors: FAD
  Location: Mitochondrion outer membrane; Multi-pass membrane protein
  Function: Catalyzes the hydroxylation of L-kynurenine (L-Kyn) to form 3-hydroxy-L-kynurenine (L-3OHKyn). Required for synthesis of quinolinic acid, a neurotoxic NMDA receptor antagonist and potential endogenous inhibitor of NMDA receptor signaling in axonal targeting, synaptogenesis and apoptosis during brain development. Quinolinic acid may also affect NMDA receptor signaling in pancreatic beta cells, osteoblasts, myocardial cells, and the gastrointestinal tract.
  Evidence for the pathway: by sequence model

Sub-pathway: nicotinate D-ribonucleotide from quinolinate
Step 1 of 1: Nicotinate-nucleotide pyrophosphorylase [carboxylating], gene QPRT, UniProt I3LK75, EC 2.4.2.19
  nicotinate beta-D-ribonucleotide + CO2 + diphosphate = quinolinate + 5-phospho-alpha-D-ribose 1-diphosphate + 2 H(+) [RHEA:12733]
  Evidence for the pathway: by similarity

Pathway: NAD(+) biosynthesis (cofactor biosynthesis) in Sus scrofa (Pig).
